Target: PHKG1
Organism: Homo sapiens
Identifier: Q16816
Protein name: Phosphorylase b kinase gamma catalytic chain, skeletal muscle/heart isoform

Regulation collected from pathway and interaction resources:
1. PHKA1 (Phosphorylase b kinase regulatory subunit alpha, skeletal muscle isoform) inhibits PHKG1 [HINT, SIGNOR; PMID 38548794, 10487978]
2. PHKG2 (Phosphorylase b kinase gamma catalytic chain, liver/testis isoform) acts on PHKG1 [HPRD, PhosphoPoint, PhosphoSite, phosphoELM; PMID 9362479, 7935360]
3. PRKACA (cAMP-dependent protein kinase catalytic subunit alpha) acts on PHKG1 [Kinexus; PMID 18083107, 7935360]
4. PHKA2 (Phosphorylase b kinase regulatory subunit alpha, liver isoform) inhibits PHKG1 [SIGNOR; PMID 10487978]
5. PHKG1 (Phosphorylase b kinase gamma catalytic chain, skeletal muscle/heart isoform) acts on PHKG1 [HPRD, HPRD-phos, Kinexus, PhosphoSite, SIGNOR, iPTMnet; PMID 7935360]
6. Signalling regulators without a cited paper, each inhibits PHKG1: PPP1CA, PPP1CB, PPP1CC, PPP1R3A, PPP1R3B, PPP1R3C, PPP1R3D [Wang]
7. Phosphorylation at Ser31 by PHKG1 [HPRD, KEA, PhosphoSite, SIGNOR, phosphoELM; PMID 7935360]; PHKG2 [HPRD, KEA, PhosphoSite, phosphoELM; PMID 7935360]
8. Phosphorylation at Ser82 by PHKG1 [HPRD, KEA, SIGNOR, phosphoELM; PMID 7935360]; PHKG2 [HPRD, KEA, phosphoELM; PMID 7935360]

Intercellular roles and location: intracellular, receptor, transmembrane
SIGNOR pathways: Glycogenolysis